Organism: Homo sapiens
Assembly: Homotrimer

Components:
TNXB (Tenascin-X, UniProt P22105), 3 copies

Disease: Ehlers-Danlos syndrome due to tenascin-X deficiency [MONDO:0011670]: a recessive, Ehlers-Danlos-like syndrome characterized by hyperextensible skin, hypermobile joints, and tissue fragility. Tenascin-X-deficient patients, however, lack atrophic scars, a major diagnostic criteria for classic Ehlers-Danlos. Delayed wound healing, which is also common in classic EDS, is only present in a subset of patients.; Familial vesicoureteral reflux (Familial VUR) [MONDO:0017329]: an autosomal dominant disease belonging to the group of congenital anomalies of the kidney and urinary tract. It is characterized by the reflux of urine from the bladder into the ureters and sometimes into the kidneys, and is a risk factor for urinary tract infections. Primary disease results from a developmental defect of the ureterovesical junction. In combination with intrarenal reflux, the resulting inflammatory reaction may result in renal injury or scarring, also called reflux nephropathy. Extensive renal scarring impairs renal function and may predispose patients to hypertension, proteinuria, renal insufficiency and end-stage renal disease. Mutations in TNXB cause the additional symptom of joint hypermobility in patients with Familial VUR.
Reactome: R-HSA-2681754
Evidence: biological system reconstruction evidence based on inference from background scientific knowledge used in manual assertion (ECO:0005547)
References: PMID 25793578, PMID 17033827, PMID 25793574

Complex: Tenascin-X complex
Complex Portal accession: CPX-1014
Also called: Tenascin X complex; TNX complex; TN-X complex; Flexilin complex

A matricellular glycoprotein complex of the extracellular matrix (ECM) constitutively expressed in collagen-rich connective tissues and peripheral nerves. Present in particularly highly levels in developing heart, skeletal muscles, tendons, ligaments and limbs. Plays an important role in ECM architecture, tissue integrity and in the biomechanical properties of connective tissues. Binds to and bridges collagen fibrils and regulates collagen deposition. Binds heparin but, unlike other members of the Tenascin family, does not bind fibronectin. May also interact with heparin-sulfate proteoglycan receptors. Involved in the regulation of many cellular processes such as cell adhesion, cell migration, cell fate determination or cell differentiation, epithelial cell plasticity (e.g. epithelial to mesenchymal transition or vice versa), cell proliferation and the vascular endothelial growth factor (VEGF) signaling pathway. Regulates transforming growth factor beta activation via cell adhesion by binding of the FBG-like domain (Fibrinogen-like globular domain, IPR002181) of Tenascin-X to alpha11beta1 integrin (CPX-1818). May act as a tumour suppressor. An alternative promoter and transcription start site is activated by hypoxia in the adrenal gland resulting in a transcript encoding a truncated short TNXB protein with cytoplasmic localization.

Properties: Subunits are disulphide-linked to each other within their N-terminal domains. However, Tenascin-X lacks the amino-terminal cysteine found in Tenascin-C (CPX-466) and Tenascin-W (CPX-1012) that allow two trimers to assemble into a hexameric structure. The number of FNIII repeats encoded by TNXB genes varies among mammalian species and between murine splice variants.

Gene Ontology: positive regulation of epithelial to mesenchymal transition (GO:0010718); positive regulation of vascular endothelial growth factor signaling pathway (GO:1900748); positive regulation of cell proliferation (GO:0008284); collagen binding involved in cell-matrix adhesion (GO:0098639); regulation of cell adhesion (GO:0030155); regulation of cell migration (GO:0030334); tenascin complex (GO:0090733); heparin binding (GO:0008201); integrin binding involved in cell-matrix adhesion (GO:0098640); positive regulation of collagen fibril organization (GO:1904028); regulation of cell differentiation (GO:0045595); positive regulation of cell fate determination (GO:1905935); extracellular matrix structural constituent (GO:0005201); extracellular matrix (GO:0031012)